Possible Homo sapiens genes, matched automatically to the figure's text: GCGR, EGFR, ALKBH5, FASN, MTOR

Caption: Molecular Mechanisms Underlying ALKBH5-Mediated Regulation of Hepatic Glucose and Lipid Metabolism. ALKBH5 regulates GCGR mRNA stability through its demethylase activity, thereby modulating glucose metabolism signaling pathways. In contrast, ALKBH5 regulates lipid metabolism by enhancing EGFR expression and subsequently modulating the downstream PI3K-mTOR signaling pathway. Created with BioRender.com
Paper: RNA-binding proteins: a novel target for modulating glucose and lipid metabolism. Yongjian Hu, et al. Signal Transduct Target Ther. 2025;10(NA). PMC12045949, F1
Pathway figure: Molecular Mechanisms Underlying ALKBH5-Mediated Regulation of Hepatic Glucose and Lipid Metabolism
